SBML model, repository KevinJChen/cellcollective: HH Pathway of Drosophila Signaling Pathways

Publication: PMID 23868318

A limited number of signalling pathways are involved in the specification of cell fate during the development of all animals. Several of these pathways were originally identified in Drosophila. To clarify their roles, and possible cross-talk, we have built a logical model for the nine key signalling pathways recurrently used in metazoan development. In each case, we considered the associated ligands, receptors, signal transducers, modulators, and transcription factors reported in the literature. Implemented using the logical modelling software GINsim, the resulting models qualitatively recapitulate the main characteristics of each pathway, in wild type as well as in various mutant situations (e.g. loss-of-function or gain-of-function). These models constitute pluggable modules that can be used to assemble comprehensive models of complex developmental processes. Moreover, these models of Drosophila pathways could serve as scaffolds for more complicated models of orthologous mammalian pathways. Comprehensive model annotations and GINsim files are provided for each of the nine considered pathways.

Compartments: extracellular; cytosol

Species
- Rasp [extracellular]: symbol S_2; fixed. Rasp likely palmitoylates UniProt ID: Q9VZU2 Gene Name: rasp Gene ID: 44098
- Ttv [extracellular]: symbol S_6; fixed. Tout-velu (TTV), a heparan sulphate copolymerase UniProt ID: Q9V730 Gene Name: ttv
- CK1a [extracellular]: symbol S_7; fixed. Casein kinase I alpha
- Boi [extracellular]: symbol S_8; fixed. Brother of iHog (BOI) UniProt ID: Q9W4Y6 Gene Name: boi Gene ID: 31229
- Shf [extracellular]: symbol S_9; fixed. Protein Shifted (Shf) UniProt ID: Q9W3W5 Gene Name: shf Gene ID: 31617
- iHog [extracellular]: symbol S_12; fixed. Interference Hog (IHOG) UniProt ID: Q9VM64 Gene Name: ihog
- Gprk2 [extracellular]: symbol S_13; fixed. G protein receptor-coupled kinase 2 (GPRK2) UniProt ID: P32866 Gene Name: Gprk2
- Tow [extracellular]: symbol S_15; fixed. Target of Wingless (TOW) UniProt ID: A8JNM0 Gene Name: tow Gene ID: 38755
- Pka [extracellular]: symbol S_17; fixed. Protein kinase A UniProt ID: P12370
- Slmb [extracellular]: symbol S_20; fixed. F-box protein Supernumary limbs (SLMB) UniProt ID: Q9VDE3 Gene Name: slmb Gene ID: 42504
- Disp [extracellular]: symbol S_21; fixed. Dispatched (Disp) transmembrane protein [fruit fly] UniProt ID: Q9VNJ5 Gene Name: disp
- Lipophorin [extracellular]: symbol S_22; fixed. lipid-transferring molecule Lipophorin
- Sgg [extracellular]: symbol S_24; fixed. Protein Kinase Shaggy (Sgg) UniProt ID: Q6A4W4 Gene Name: Sgg Gene ID: 31248
- Dlp [cytosol]: symbol S_1; initial 0; levels 0-1. Dally-like proteoglycans (DLP) UniProt ID: Q9GPL5 Gene Name: dlp Gene I
- Ci_act [cytosol]: symbol S_3; initial 0; levels 0-1. Cubitus Interruptus (CI) activator Info for CI (fruit fly):
- Fu [cytosol]: symbol S_4; initial 0; levels 0-1. Fused (FU) Segment Polarity Gene UniProt ID: P23647 Gene Name: fu
- Ptc [cytosol]: symbol S_5; initial 0; levels 0-1. Patched (ptc) membrane protein UniProt ID: P18502 Gene Name: ptc Gene ID: 35851
- SuFu [cytosol]: symbol S_10; initial 0; levels 0-1. Suppressor of Fused protein UniProt ID: W8C1N7 Gene Name: SUFU Gene ID: 51684
- Dally [cytosol]: symbol S_11; initial 0; levels 0-1. Division Abnormally Delayed proteglycans UniProt ID: Q966V5
- Ci_rep [cytosol]: symbol S_14; initial 0; levels 0-1. Cubitus Interruptus (CI) repressor Info for CI (fruit fly): UniProt ID: P19538 Gene Name: ci
- Hh [cytosol]: symbol S_16; initial 0; levels 0-1. Hedgehog (HH) segment polarity gene UniProt ID: Q02936 Gene Name: hh Gene ID: 42737
- Targets [cytosol]: symbol S_18; initial 0; levels 0-1. Target nodes from the paper [1]
- Smo [cytosol]: symbol S_19; initial 0; levels 0-1. Smoothened (SMO) UniProt ID: Q29NW6 Gene Name: smo Gene ID: 33196
- Cos [cytosol]: symbol S_23; initial 0; levels 0-1. Kinesin-like protein Costa (COS) UniProt ID: O16844 Gene Name: cos Gene ID: 3

Logical rules
- Dlp [cytosol]: level 1 if S_6 = 1; otherwise 0
   inputs: Ttv [extracellular] (activates)
   Ttv positively regulates Dlp [1, 2].
- Ci_act [cytosol]: level 1 if not (S_23 = 1 and S_10 = 1 and S_20 = 1 and (S_17 = 1 or S_7 = 1 or S_24 = 1)); otherwise 0
   inputs: Pka [extracellular] (activates), SuFu [cytosol] (activates), Cos [cytosol] (inhibits), CK1a [extracellular] (activates), Slmb [extracellular] (activates), Sgg [extracellular] (activates)
   CK1a, Cos, Pka, Sgg, Slmb, and SuFu in conjunction inhibit Ci_act [1, 2, 3, 4, 5, 6, 7, 8, 9, 10, 11, 12]
- Fu [cytosol]: level 1 if S_19 = 1; otherwise 0
   inputs: Smo [cytosol] (activates)
   Smo positively regulates Fu [1, 2, 3, 4].
- Ptc [cytosol]: level 1 if not (S_16 = 1); otherwise 0
   inputs: Hh [cytosol] (inhibits)
   Hh inhibits ptc [1]
- SuFu [cytosol]: level 1 if not (S_4 = 1); otherwise 0
   inputs: Fu [cytosol] (inhibits)
   Fu inhibits SuFu [1, 2]
- Dally [cytosol]: level 1 if S_6 = 1; otherwise 0
   inputs: Ttv [extracellular] (activates)
   Ttv positively regulates Dally [1, 2]
- Ci_rep [cytosol]: level 1 if S_7 = 1 and S_17 = 1 and S_10 = 1 and S_23 = 1 and S_20 = 1 and S_24 = 1; otherwise 0
   inputs: Pka [extracellular] (activates), SuFu [cytosol] (activates), Cos [cytosol] (activates), CK1a [extracellular] (activates), Slmb [extracellular] (activates), Sgg [extracellular] (activates)
   CK1a and Cos and Pka and Sgg and Slmb and Sufu work in conjunction to positively regulate Ci_rep [1, 2, 3, 4, 5, 6, 7, 8, 9, 10, 11, 12, 13]
- Hh [cytosol]: level 1 if S_12 = 1 and S_22 = 1 and S_11 = 1 and S_9 = 1 and S_8 = 1 and S_21 = 1 and S_2 = 1 and S_1 = 1; otherwise 0
   inputs: Lipophorin [extracellular] (activates), Dally [cytosol] (activates), iHog [extracellular] (activates), Shf [extracellular] (activates), Boi [extracellular] (activates), Disp [extracellular] (activates), Rasp [extracellular] (activates), Dlp [cytosol] (activates)
   Dlp, Boi, Dally, iHOG, Lipophorin, Rasp, Shf [1, 2, 3, 4, 5, 6, 7, 8, 9, 10, 11] in conjunction activate Hh.
- Targets [cytosol]: level 1 if S_3 = 1 and not (S_14 = 1); otherwise 0
   inputs: Ci_rep [cytosol] (inhibits), Ci_act [cytosol] (activates)
   Ci_act activates Targets, while Ci_rep inhibits them [1, 2].
- Smo [cytosol]: level 1 if S_13 = 1 and not (S_5 = 1 and S_15 = 1); otherwise 0
   inputs: Gprk2 [extracellular] (activates), Ptc [cytosol] (inhibits), Tow [extracellular] (activates)
   Gprk2 positively regulates SMO [1, 3]. Tow and Ptc inhibit SMO [1, 2, 4].
- Cos [cytosol]: level 1 if not (S_4 = 1 and S_19 = 1); otherwise 0
   inputs: Fu [cytosol] (inhibits), Smo [cytosol] (activates)
   Fu inhibits Cos [1, 2]. Smo inhibits Cos [1, 3, 4, 5, 6, 7, 8, 9, 10].